probable ATP-binding component of ABC transporter (PA2061)

Organism: Pseudomonas aeruginosa PAO1
Location: Cytoplasmic Membrane
General function: peptide transport
Specific function: nucleotide binding, ATPase activity, ATP binding

Gene Ontology:
Function: nucleotide binding; ATPase activity; ATP binding
Process: peptide transport